# THPO mutation
KEGG variant 7066v1, Homo sapiens
Type: Gain of function
Gene: THPO  thrombopoietin isoform 1 precursor

Variations:
  mutations; OmimVar: 600044

Networks:
  JAK-STAT signaling (nt06518)

Diseases:
  Essential thrombocythemia (H01612)

References:
  Ghilardi N et al. Hereditary thrombocythaemia in a Japanese family is caused by a novel point mutation in the thrombopoietin gene. Br J Haematol 107:310-6 (1999) PMID:10583217
